superpathway of hexitol degradation (bacteria) (MetaCyc pathway)

21 reactions in ModelSEED biochemistry, ordered through shared intermediates.

1. 2-Phospho-D-glycerate <=> H2O + Phosphoenolpyruvate
  2-phospho-D-glycerate hydro-lyase (phosphoenolpyruvate-forming), rxn00459; EC 4.2.1.11; dG'0 -0.8 +/- 0.3 kcal/mol (openTECR)
2. H2O + ATP + Pyruvate <=> Phosphate + AMP + Phosphoenolpyruvate + 2 H+
  ATP:pyruvate,water phosphotransferase, rxn00147; EC 2.7.9.2; dG'0 -2.5 +/- 0.0 kcal/mol (openTECR)
3. ATP + Pyruvate <=> ADP + Phosphoenolpyruvate + H+
  ATP:pyruvate 2-O-phosphotransferase, rxn00148; EC 2.7.1.40; dG'0 4.7 +/- 1.1 kcal/mol (openTECR)
4. 2-Phospho-D-glycerate <=> 3-Phosphoglycerate
  2-Phospho-D-glycerate 2,3-phosphomutase, rxn01106; EC 5.4.2.1, 5.4.2.11, 5.4.2.12; dG'0 -1.4 +/- 0.2 kcal/mol (openTECR)
5. ATP + 3-Phosphoglycerate <=> ADP + 1,3-Bisphospho-D-glycerate
  ATP:3-phospho-D-glycerate 1-phosphotransferase, rxn01100; EC 2.7.2.3; dG'0 4.9 +/- 0.3 kcal/mol (openTECR)
6. NAD + Phosphate + Glyceraldehyde3-phosphate <=> NADH + H+ + 1,3-Bisphospho-D-glycerate
  D-glyceraldehyde-3-phosphate:NAD+ oxidoreductase (phosphorylating), rxn00781; EC 1.2.1.12, 1.2.1.59; dG'0 0.5 +/- 0.6 kcal/mol (openTECR)
7. ATP + D-Tagatose 6-phosphate <=> ADP + H+ + D-Tagatose 1,6-biphosphate
  ATP:D-tagatose-6-phosphate 1-phosphotransferase, rxn02314; EC 2.7.1.11, 2.7.1.144, 2.7.1.56; dG'0 -4.7 +/- 0.7 kcal/mol (openTECR)
8. D-Tagatose 1,6-biphosphate <=> Glycerone-phosphate + Glyceraldehyde3-phosphate
  D-tagatose 1,6-bisphosphate D-glyceraldehyde-3-phosphate-lyase (glycerone-phosphate-forming), rxn00787; EC 4.1.2.40; dG'0 5.6 +/- 0.5 kcal/mol (openTECR)
9. Glyceraldehyde3-phosphate <=> Glycerone-phosphate
  D-glyceraldehyde-3-phosphate aldose-ketose-isomerase, rxn00747; EC 5.3.1.1; dG'0 -1.9 +/- 0.1 kcal/mol (openTECR)
10. beta-D-Fructose 1,6-bisphosphate <=> Glycerone-phosphate + Glyceraldehyde3-phosphate
  beta-D-fructose-1,6-bisphosphate D-glyceraldehyde-3-phosphate-lyase (glycerone-phosphate-forming), rxn15116; EC 4.1.2.13; dG'0 5.6 +/- 0.5 kcal/mol (openTECR)
11. NAD + D-glucitol 6-phosphate <=> NADH + H+ + beta-D-Fructose 6-phosphate
  D-Mannitol-1-phosphate:NAD+ 5-oxidoreductase, rxn15354; EC 1.1.1.140; dG'0 0.1 +/- 1.7 kcal/mol (openTECR)
12. ATP + beta-D-Fructose 6-phosphate <=> ADP + H+ + beta-D-Fructose 1,6-bisphosphate
  ATP:D-fructose-6-phosphate 1-phosphotransferase, rxn15493; EC 2.7.1.11; dG'0 -4.7 +/- 0.7 kcal/mol (openTECR)
13. H2O + beta-D-Fructose 1,6-bisphosphate <=> Phosphate + beta-D-Fructose 6-phosphate
  beta-D-Fructose 1,6-bisphosphate 1-phosphohydrolase, rxn15494; EC 3.1.3.11; dG'0 -2.7 +/- 1.1 kcal/mol (openTECR)
14. NAD + D-mannitol, 1-(dihydrogenphosphate) <=> NADH + H+ + beta-D-Fructose 6-phosphate
  D-mannitol-1-phosphate:NAD+ 5-oxidoreductase, rxn20181; EC 1.1.1.17; dG'0 0.1 +/- 1.7 kcal/mol (openTECR)
15. Phosphate + AMP + 2 H+ => H2O + ATP + Pyruvate
  unnamed reaction, rxn41481; EC 2.7.9.2; dG'0 -286.3 +/- 1.5 kcal/mol (dGPredictor)
16. D-Tagatose 6-phosphate <=> keto-D-tagatose 6-phosphate
  unnamed reaction, rxn42493; dG'0 1.1 +/- 0.2 kcal/mol (eQuilibrator)
17. NAD + Galactitol 1-phosphate <=> NADH + H+ + keto-D-tagatose 6-phosphate
  unnamed reaction, rxn40606; EC 1.1.1.251; dG'0 6.4 +/- 0.3 kcal/mol (eQuilibrator)
18. H+ [inside] + Dulcose [outside] + PTSH-PHOSPHORYLATED [inside] <=> Galactitol 1-phosphate [inside] + Protein-Histidines [inside]
  unnamed reaction, rxn44152; EC 2.7.1.200
19. NAD + Galactitol 1-phosphate <=> NADH + H+ + L-Tagatose 6-phosphate
  galactitol-1-phosphate:NAD+ oxidoreductase, rxn03489; EC 1.1.1.251; dG'0 0.1 +/- 1.7 kcal/mol (openTECR)
20. NAD + D-glucitol 6-phosphate <=> NADH + H+ + CPD-15709
  unnamed reaction, rxn45369; EC 1.1.1.140; dG'0 7.0 +/- 0.6 kcal/mol (eQuilibrator)
21. ADP + H+ => ATP + Pyruvate
  unnamed reaction, rxn47178; dG'0 -293.0 +/- 1.5 kcal/mol (dGPredictor)

Classes: Sugar Alcohol Degradation; Sugar Derivative Degradation; Secondary Metabolite Degradation; Degradation/Utilization/Assimilation

Contains: D-sorbitol degradation II; galactitol degradation; glycolysis II (from fructose 6-phosphate); mannitol degradation I